WW domain-containing oxidoreductase
KEGG ortholog K19329
Symbol: WWOX

Diseases
Esophageal cancer (H00017)
Early infantile epileptic encephalopathy (H00606)
Autosomal recessive spinocerebellar ataxias (H01891)

Functional classification
KEGG Orthology (KO) > Brite Hierarchies > Protein families: signaling and cellular processes > Domain-containing proteins not elsewhere classified
Domain-containing proteins not elsewhere classified > Other domain-containing proteins > WW domain-containing proteins

Genes in model organisms
Homo sapiens (human): WWOX
Mus musculus (house mouse): Wwox
Drosophila melanogaster (fruit fly): Wwox
Caenorhabditis elegans (nematode): dhs-7
Rattus norvegicus (rat): Wwox
Danio rerio (zebrafish): wwox

References
Bednarek AK et al. WWOX, the FRA16D gene, behaves as a suppressor of tumor growth. Cancer Res 61:8068-73 (2001)
Chang NS et al. WOX1 is essential for tumor necrosis factor-, UV light-, staurosporine-, and p53-mediated cell death, and its tyrosine 33-phosphorylated form binds and stabilizes serine 46-phosphorylated p53. J Biol Chem 280:43100-8 (2005) doi:10.1074/jbc.M505590200
